Reaction: coproporphyrinogen I = coproporphyrin I
Not balanced or not checked.
Compounds:
- coproporphyrinogen I (MNXM1322; chebi:62631), C36H40N4O8, charge -4, SMILES CC1=C2CC3=C(CCC(=O)[O-])C(C)=C(CC4=C(CCC(=O)[O-])C(C)=C(CC5=C(CCC(=O)[O-])C(C)=C(CC(=C1CCC(=O)[O-])N2)N5)N4)N3
- coproporphyrin I (MNXM167473; chebi:167478), C36H34N4O8, charge -4, SMILES CC1=C2/C=C3\N=C(/C=C4\N/C(=C\C5=N/C(=C\C(=C1CCC(=O)[O-])N2)C(C)=C5CCC(=O)[O-])C(C)=C4CCC(=O)[O-])C(C)=C3CCC(=O)[O-]

The same reaction in each source database:
- BiGG: 6 H+ + Coproporphyrin I = Coproporphyrinogen I
- VMH: Coproporphyrinogen I => 6 h + Coproporphyrin I

Names: RE3051

Source identifiers: BiGG RE3051C, VMH RE3051C
MetaNetX MNXR103784
